Xanthochymol
KEGG compound C09979

Properties
- Formula: C38H50O6
- Exact mass: 602.3607
- Mol weight: 602.80

Cross-references
- CAS: 52617-32-0
- PubChem: 12165
- KNApSAcK: C00003023
- NIKKAJI: J705.385A
